# tRNA 2'-phosphotransferase 1 (gene TRPT1, UniProt Q3ZBM7, BMDBP00136)

Organism: Bos taurus
Type: enzyme
EC: 2.7.1.160
General function: Translation, ribosomal structure and biogenesis
Specific function: Catalyzes the last step of tRNA splicing, the transfer of the splice junction 2'-phosphate from ligated tRNA to NAD to produce ADP-ribose 1''-2'' cyclic phosphate.

## Associated metabolites
Adenosine diphosphate ribose; Niacinamide